Pathway figure: Harmonies Played by TGFB in Stem Cell Biology
Paper: The Harmonies Played by TGF-β in Stem Cell Biology. Naoki Oshimori, et al. Cell Stem Cell. ;11(6):751-764. PMC3612991, F2
Candidate Homo sapiens genes, from OCR of the figure and alias matching: LIF, SMAD4, NANOG, SOX2, NODAL, GSK3B, CTNNB1, NOG

Caption: (A) Self-renewal mechanisms in mouse ESCs. LIF and BMPs cooperate to maintain self-renewal. Tyrosine kinase receptor signaling, e.g. FGFs, typically activate downstream effectors ERK-MAPK, and induce differentiation. BMPs induce canonical Smad1/5/8 signaling pathways and one of their key targets for ESCs was recently shown to be the gene encoding ERK-specific phosphatase Dusp9. Dusp9 negatively affects ERK activity and hence support ESC self-renewal. Through the simultaneous induction of another BMP target gene, Id, and through activation of the STAT3 pathway by LIF, these two factors further promote ESC self-renewal by inhibiting mesendoderm and neuroectoderm differentiation, respectively.(B) Self-renewal mechanisms in human ESCs. Nodal/Activin and hyperactive PI3K/Akt signaling cooperate to maintain self-renewal. Nodal/Activin induce canonical Smad2/3 signaling pathways and a key target for ESCs is Nanog. Hyperactive PI3K/Akt signaling can be achieved by some growth factors, such as FGF and IGFs, and this leads to suppression of ERK activity. When PI3K/Akt signaling diminishes, ERK inhibition is relieved, which in turn, suppresses the GSK3β kinase. This results in stabilization of β-catenin, which apparently associates with pSmad2/3-Smad4 to influence the target genes that become transcribed, thereby switching the ESC from a self-renewing to differentiating status.
